MNXR105587: Amino Acid-Polyamine-Organocation (APC)

Reaction: L-isoleucine (MNXM728337) [side 1] + L-cysteine (MNXM738068) [side 2] = L-isoleucine (MNXM728337) [side 2] + L-cysteine (MNXM738068) [side 1]
Mass and charge balanced. Transport between compartments.
Compounds:
- L-isoleucine (MNXM728337; chebi:58045), C6H13NO2, charge 0, SMILES CC[C@H](C)[C@H]([NH3+])C(=O)[O-]
- L-cysteine (MNXM738068; chebi:35235), C3H7NO2S, charge 0, SMILES [NH3+][C@@H](CS)C(=O)[O-]
EC numbers: 2.A.3.8.1

The same reaction in each source database:
- BiGG r1641 (Amino Acid-Polyamine-Organocation (APC)): L-Cysteine [cytosol] + L-Isoleucine [extracellular] = L-Isoleucine [cytosol] + L-Cysteine [extracellular]
- VMH r1641: L-cysteine [extracellular] + L-isoleucine [cytosol] => L-cysteine [cytosol] + L-isoleucine [extracellular]
